BETA-HYDROXY-4BETA-METHYL-5ALPHA-CHOLEST (cpd29734) in ModelSEED biochemistry

Consumed in:
- NAD + BETA-HYDROXY-4BETA-METHYL-5ALPHA-CHOLEST <=> NADH + CO2 + 4alpha-Methyl-5alpha-cholest-7-en-3-one (rxn30555, EC 1.1.1.170-)
- NADP + BETA-HYDROXY-4BETA-METHYL-5ALPHA-CHOLEST <=> NADPH + CO2 + 4alpha-Methyl-5alpha-cholest-7-en-3-one (rxn30556, EC 1.1.1.170-)